RIMS1 (regulating synaptic membrane exocytosis 1)
Signalling relations curated in SPIKE. Organism: Homo sapiens.

- Interacts with: MTTP [PMID 17474147]; FYN [PMID 17474147]; ABL1 [PMID 17474147]; NCK1 [PMID 17474147]; LRRK1 (Y2H) [PMID 17145710, 17353931]; SLK [PMID 17474147]; GRB2 [PMID 17474147]